Paraquat
Bungarus, Comparative Toxicogenomics Database, MeSH D010269

Paraquat results in decreased activity of protein:
- ACHE (PMID 17364237)
